MNXR106246: Prostaglandin-d3 exchange

Reaction: prostaglandin D3 [side 1] = prostaglandin D3 [side 2]
Mass and charge balanced. Transport between compartments.

The same reaction in each source database:
- BiGG EX_HC02210_e (Prostaglandin-d3 exchange): Prostaglandin-d3 [model boundary] = Prostaglandin-d3 [extracellular]
- BiGG r2362 (Organic anion transporter 5 Utilized transport): Prostaglandin-d3 [cytosol] = Prostaglandin-d3 [extracellular]
